OptFlux repository model iAK692: Gluconeogenesis (exclude glycolysis rxn)
Organism: an organism that the file does not name
9 reactions and 13 genes.

- alpha-D-glucose-6-phosphate <-> beta-D-glucose-6-phosphate in the cytosol. SP0018 (EC 5.3.1.9), encoded by SPLC1_S100740. Closed in the default model.
- beta-D-glucose-6-phosphate <-> fructose-6-phosphate in the cytosol. SP0017 (EC 5.3.1.9), encoded by SPLC1_S100740. Closed in the default model.
- 1,4-alpha-D-glucan + H2O -> Maltohexaose in the cytosol. SP0019 (EC 3.2.1.1), encoded by SPLC1_S100220.
- UDP-D-glucose -> 1,4-beta-D-glucan + UDP in the cytosol. SP0026 (EC 2.4.1.12), encoded by SPLC1_S082190.
- glycogen + phosphate -> alpha-D-glucose-1-phosphate + limit dextrin in the cytosol. SP0020 (EC 2.4.1.1), encoded by SPLC1_S533470 or SPLC1_S590350 or SPLC1_S170710 or SPLC1_S202380 or SPLC1_S170720.
- alpha-D-glucose-1-phosphate + ATP + H+ -> ADP-D-glucose + diphosphate in the cytosol. SP0022 (EC 2.7.7.27), encoded by SPLC1_S052060.
- ADP-D-glucose -> ADP + glycogen + H+ in the cytosol. SP0024 (EC 2.4.1.21), encoded by SPLC1_S310420 or SPLC1_S510950 or SPLC1_S201820 or SPLC1_S200440.
- glycogen -> branching-glycogen in the cytosol. SP0023 (EC 2.4.1.18), encoded by SPLC1_S170710 or SPLC1_S202380.
- branching-glycogen + phosphate -> alpha-D-glucose-1-phosphate in the cytosol. SP0021 (EC 2.4.1.1), encoded by SPLC1_S533470 or SPLC1_S590350.

Genes: SPLC1_S100740, SPLC1_S100220, SPLC1_S533470, SPLC1_S590350, SPLC1_S170710, SPLC1_S202380, SPLC1_S170720, SPLC1_S052060, SPLC1_S310420, SPLC1_S510950, SPLC1_S201820, SPLC1_S200440, SPLC1_S082190